Reaction: (3R)-3-Amino-3-(5-hydroxy-2-pyridinyl)propanoic acid (MNXM163990) = Azatyrosine (MNXM167152)
Mass and charge balanced.

The same reaction in each source database:
- KEGG: Azatyrosine <=> (R)-2-Aza-beta-tyrosine

Names: 2-aza-L-tyrosine 2,3-aminomutase
EC numbers: 5.4.3.-
Source identifiers: KEGG R11391
MetaNetX MNXR114688
